C6a-C7x:O6a+*-*+O7x:C1c+O6a-C1y+O6a; O1a-O7x:*-C7x:C1c-C1y
KEGG reaction class RC00537 (atom-type changes at the reaction centre, the different atoms and the matched atoms)

Substrate-product pairs
* L-Galactonate / L-Galactono-1,5-lactone
* 6-Phospho-D-gluconate / D-Glucono-1,5-lactone 6-phosphate
* 6-Deoxy-6-sulfo-D-glucono-1,5-lactone / 6-Deoxy-6-sulfo-D-gluconate
* D-Glucono-1,5-lactone / D-Gluconic acid
* L-Fuconate / L-Fucono-1,5-lactone
* D-Galactonate / D-Galactono-1,4-lactone
* D-Xylonate / D-Xylono-1,4-lactone
* L-Galactono-1,4-lactone / L-Galactonate
* L-Rhamnonate / L-Rhamnono-1,4-lactone
* L-Gulonate / L-Gulono-1,4-lactone
* D-Galactonate / D-Galactono-1,5-lactone
* D-Arabinono-1,4-lactone / D-Arabinonate
* L-Arabinonate / L-Arabinono-1,4-lactone
* L-Arabino-1,4-lactone 5-phosphate / 5-Phospho-L-arabinate
* D-Xylono-1,4-lactone 5-phosphate / 5-Phospho-D-xylonate
* N-Acetyl-D-glucosaminate / N-Acetyl-D-glucosamino-1,5-lactone
* N-acetyl-D-galactosaminate / N-Acetyl-D-galactosamino-1,5-lactone

Reactions
* L-Galactono-1,5-lactone + H2O <=> L-Galactonate (R12155)
* D-Glucono-1,5-lactone 6-phosphate + H2O <=> 6-Phospho-D-gluconate (R02035)
* 6-Deoxy-6-sulfo-D-glucono-1,5-lactone + H2O <=> 6-Deoxy-6-sulfo-D-gluconate (R11242)
* D-Glucono-1,5-lactone + H2O <=> D-Gluconic acid (R01519)
* L-Fucono-1,5-lactone + H2O <=> L-Fuconate (R10689)
* D-Galactono-1,4-lactone + H2O <=> D-Galactonate (R03034)
* D-Xylono-1,4-lactone + H2O <=> D-Xylonate (R02428)
* L-Galactono-1,4-lactone + H2O <=> L-Galactonate (R07680)
* L-Rhamnono-1,4-lactone + H2O <=> L-Rhamnonate (R03772)
* L-Gulono-1,4-lactone + H2O <=> L-Gulonate (R02933)
* D-Galactono-1,5-lactone + H2O <=> D-Galactonate (R10604)
* D-Arabinono-1,4-lactone + H2O <=> D-Arabinonate (R02714)
* L-Arabinono-1,4-lactone + H2O <=> L-Arabinonate (R02526)
* L-Arabino-1,4-lactone 5-phosphate + H2O <=> 5-Phospho-L-arabinate (R12249)
* D-Xylono-1,4-lactone 5-phosphate + H2O <=> 5-Phospho-D-xylonate (R12248)
* N-Acetyl-D-glucosamino-1,5-lactone + H2O <=> N-Acetyl-D-glucosaminate (R12974)
* N-Acetyl-D-galactosamino-1,5-lactone + H2O <=> N-acetyl-D-galactosaminate (R12977)

Pathways
* Pentose phosphate pathway (rn00030)
* Pentose and glucuronate interconversions (rn00040)
* Fructose and mannose metabolism (rn00051)
* Galactose metabolism (rn00052)
* Ascorbate and aldarate metabolism (rn00053)
* Sulfoquinovose metabolism (rn00566)
* Metabolic pathways (rn01100)
* Biosynthesis of secondary metabolites (rn01110)
* Microbial metabolism in diverse environments (rn01120)
* Carbon metabolism (rn01200)
* Biosynthesis of cofactors (rn01240)

Orthologs
* gluconolactonase [EC:3.1.1.17] (K01053)
* 6-phosphogluconolactonase [EC:3.1.1.31] (K01057)
* L-fucono-1,5-lactonase [EC:3.1.1.120] (K07046)
* 6-phosphogluconolactonase [EC:3.1.1.31] (K07404)
* L-arabinonolactonase [EC:3.1.1.15] (K13874)
* hexose-6-phosphate dehydrogenase [EC:1.1.1.47 3.1.1.31] (K13937)
* L-rhamnono-1,4-lactonase [EC:3.1.1.65] (K18338)
* L-galactono-1,5-lactonase [EC:3.1.1.-] (K23004)
* 5-phospho-D-xylono-1,4-lactonase [EC:3.1.1.104] (K23149)
* D-xylono/L-arabinono-1,4-lactonase [EC:3.1.1.68 3.1.1.15] (K24443)
* 6-deoxy-6-sulfogluconolactonase [EC:3.1.1.99] (K28632)
